# 12S rRNA N4-methylcytidine (m4C) methyltransferase
KEGG ortholog K25876
Symbol: METTL15
EC: 2.1.1.-

[Functional classification]
- KEGG Orthology (KO) > Brite Hierarchies > Protein families: genetic information processing > Mitochondrial biogenesis
- Mitochondrial biogenesis > Mitochondrial DNA transcription, translation, and replication factors > Mitochondrial transcription and translation factors > Other mitochondrial DNA transcription and translation factors

[Genes in model organisms]
- Homo sapiens (human): METTL15
- Mus musculus (house mouse): Mettl15
- Drosophila melanogaster (fruit fly): CG14683
- Rattus norvegicus (rat): Mettl15
- Danio rerio (zebrafish): mettl15

[Cross-references]
- GO: 0071424

[References]
- Van Haute L et al. METTL15 introduces N4-methylcytidine into human mitochondrial 12S rRNA and is required for mitoribosome biogenesis. Nucleic Acids Res 47:10267-10281 (2019) PMID:31665743
